Left side:
- 3-hydroxybutanoyl-CoA [3-hydroxybutanoyl-CoA(4−)]: CHEBI:78611; formula C25H38N7O18P3S, charge -4; SMILES CC(O)CC(=O)SCCNC(=O)CCNC(=O)[C@H](O)C(C)(C)COP(=O)([O-])OP(=O)([O-])OC[C@H]1O[C@@H](n2cnc3c(N)ncnc32)[C@H](O)[C@@H]1OP(=O)([O-])[O-]
Right side:
- (2E)-butenoyl-CoA [crotonoyl-CoA(4−)]: CHEBI:57332; formula C25H36N7O17P3S, charge -4; SMILES C/C=C/C(=O)SCCNC(=O)CCNC(=O)[C@H](O)C(C)(C)COP(=O)([O-])OP(=O)([O-])OC[C@H]1O[C@@H](n2cnc3c(N)ncnc32)[C@H](O)[C@@H]1OP(=O)([O-])[O-]
- H2O [water]: CHEBI:15377; formula H2O, charge 0; SMILES O
Reaction SMILES (left to right): CC(O)CC(=O)SCCNC(=O)CCNC(=O)[C@H](O)C(C)(C)COP(=O)([O-])OP(=O)([O-])OC[C@H]1O[C@@H](N2C=NC3=C2N=CN=C3N)[C@H](O)[C@@H]1OP(=O)([O-])[O-]>>C/C=C/C(=O)SCCNC(=O)CCNC(=O)[C@H](O)C(C)(C)COP(=O)([O-])OP(=O)([O-])OC[C@H]1O[C@@H](N2C=NC3=C2N=CN=C3N)[C@H](O)[C@@H]1OP(=O)([O-])[O-].[H]O[H]
Status: approved, chemically balanced.

Enzymes curated in Swiss-Prot (11 proteins, 8 organisms):
- Escherichia coli (strain K12): caiD, Carnitinyl-CoA dehydratase (P31551; experimental; PMID:11551212)
- Homo sapiens (Human): ECHS1, Enoyl-CoA hydratase, mitochondrial (P30084; physiological direction right-to-left; experimental; PMID:26251176); CDYL, Chromodomain Y-like protein (Q9Y232; experimental; PMID:28803779)
- Bos taurus (Bovine): ECHS1, Enoyl-CoA hydratase, mitochondrial (Q58DM8; physiological direction right-to-left; by similarity)
- Dictyostelium discoideum (Social amoeba): echs1, Probable enoyl-CoA hydratase, mitochondrial (Q1ZXF1; physiological direction right-to-left; by similarity)
- Mus musculus (Mouse): Echs1, Enoyl-CoA hydratase, mitochondrial (Q8BH95; physiological direction right-to-left; by similarity); Cdyl, Chromodomain Y-like protein (Q9WTK2; by similarity)
- Pongo abelii (Sumatran orangutan) (Pongo pygmaeus abelii): ECHS1, Enoyl-CoA hydratase, mitochondrial (Q5R646; physiological direction right-to-left; by similarity)
- Rattus norvegicus (Rat): Echs1, Enoyl-CoA hydratase, mitochondrial (P14604; physiological direction right-to-left; by similarity); Cdyl, Chromodomain Y-like protein (Q6AYK9; by similarity)
- Syntrophomonas wolfei subsp. wolfei (strain DSM 2245B / Goettingen): Swol_1936, Crotonyl-CoA hydratase (Q0AVM1; curator inference; PMID:23468890)

Literature: PMID:7883013, PMID:28803779, PMID:26251176, PMID:11551212

These participants make up RHEA:45584: 3-hydroxybutanoyl-CoA = (2E)-butenoyl-CoA + H2O
Gene Ontology function: GO:0120092 (2E)-butenoyl-CoA hydratase activity
Specific form of: a 3-hydroxy-fatty acyl-CoA = a (2E)-enoyl-CoA + H2O (RHEA:33767)
General form of 2 reaction(s):
- (3R)-3-hydroxybutanoyl-CoA = (2E)-butenoyl-CoA + H2O (RHEA:17849)
- (3S)-3-hydroxybutanoyl-CoA = (2E)-butenoyl-CoA + H2O (RHEA:26558)
